Adenosylcobalamin biosynthesis in Geobacillus sp. (strain WCH70)

Class: Cofactor biosynthesis

Member: Cobyric acid synthase, gene cobQ (GWCH70_1560), UniProt C5DAP4
  Function: Catalyzes amidations at positions B, D, E, and G on adenosylcobyrinic A,C-diamide. NH(2) groups are provided by glutamine, and one molecule of ATP is hydrogenolyzed for each amidation.
  Evidence for the pathway: by sequence model

Sub-pathway: cob(II)yrinate a,c-diamide from sirohydrochlorin (anaerobic route)
Step 6 of 10: Cobalt-precorrin-5B C(1)-methyltransferase, gene cbiD (GWCH70_1554), UniProt C5DAN8, EC 2.1.1.195
  Co-precorrin-5B + S-adenosyl-L-methionine = Co-precorrin-6A + S-adenosyl-L-homocysteine [RHEA:26285]
  Evidence for the pathway: by sequence model

Sub-pathway: adenosylcobalamin from cob(II)yrinate a,c-diamide
Step 7 of 7: Adenosylcobinamide-GDP ribazoletransferase, gene cobS (GWCH70_2206), UniProt C5D3K0, EC 2.7.8.26
  alpha-ribazole + adenosylcob(III)inamide-GDP = adenosylcob(III)alamin + GMP + H(+) [RHEA:16049]
  alpha-ribazole 5'-phosphate + adenosylcob(III)inamide-GDP = adenosylcob(III)alamin 5'-phosphate + GMP + H(+) [RHEA:23560]
  Cofactors: Mg(2+)
  Location: Cell membrane; Multi-pass membrane protein
  Function: Joins adenosylcobinamide-GDP and alpha-ribazole to generate adenosylcobalamin (Ado-cobalamin). Also synthesizes adenosylcobalamin 5'-phosphate from adenosylcobinamide-GDP and alpha-ribazole 5'-phosphate.
  Evidence for the pathway: by sequence model
